# dextran degradation locus of Bacteroides thetaiotaomicron (PUL0205)

Experimentally studied polysaccharide utilization locus (dbCAN-PUL).
Substrate: dextran
Direction: degradation
Organism: Bacteroides thetaiotaomicron
Genome: NC_004663.1, 3910956-3923822
Loci: BT_3085-BT_3090
Evidence: qPCR, thin layer chromatography, substrate binding assay
PMID: 25841008
CAZyme families: GH31,GH31_14,GH66
Paper: Differential Metabolism of Exopolysaccharides from Probiotic Lactobacilli by the Human Gut Symbiont Bacteroides thetaiotaomicron. 25841008, Appl Environ Microbiol. 2015 Jun 15;81(12):3973-83. doi: 10.1128/AEM.00149-15. Epub 2015 Apr 3.

Probiotic microorganisms are ingested as food or supplements and impart positive health benefits to consumers. Previous studies have indicated that probiotics transiently reside in the gastrointestinal tract and, in addition to modulating commensal species diversity, increase the expression of genes for carbohydrate metabolism in resident commensal bacterial species. In this study, it is demonstrated that the human gut commensal species Bacteroides thetaiotaomicron efficiently metabolizes fructan exopolysaccharide (EPS) synthesized by probiotic Lactobacillus reuteri strain 121 while only partially degrading reuteran and isomalto/malto-polysaccharide (IMMP) alpha-glucan EPS polymers. B. thetaiotaomicron metabolized these EPS molecules via the activation of enzymes and transport systems encoded by dedicated polysaccharide utilization loci specific for beta-fructans and alpha-glucans. Reduced metabolism of reuteran and IMMP alpha-glucan EPS molecules may be due to reduced substrate binding by components of the starch utilization system (sus). This study reveals that microbial EPS substrates activate genes for carbohydrate metabolism in B. thetaiotaomicron and suggests that microbially derived carbohydrates provide a carbohydrate-rich reservoir for B. thetaiotaomicron nutrient acquisition in the gastrointestinal tract.

Genes in order:

BT_RS15635, 1-2139 (+): CAZyme, GH31_14
BT_RS15640, 2480-4984 (-): CAZyme, GH31
BT_RS15645, 5019-6797 (-): CAZyme, GH66
BT_RS15650, 6811-8325 (-): SusF/SusE family outer membrane protein
BT_RS15655, 8362-9852 (-): transporter, TC 8.A.46.1.5
BT_RS15660, 9868-12867 (-): transporter, TC 1.B.14.6.1